Ortholog: RING finger and SPRY domain-containing protein 1
KEGG ortholog K23332
Symbol: RSPRY1

[Diseases]
  Spondyloepimetaphyseal dysplasia (H02187)

[Functional classification]
  KEGG Orthology (KO) > Brite Hierarchies > Protein families: genetic information processing > Ubiquitin system
  Ubiquitin system > Ubiquitin ligases (E3) > Multi subunit type E3 > Cul5 complex > Target recognizing subunit

[Genes in model organisms]
  Homo sapiens (human): RSPRY1
  Mus musculus (house mouse): Rspry1
  Caenorhabditis elegans (nematode): F16A11.1
  Rattus norvegicus (rat): Rspry1
  Danio rerio (zebrafish): rspry1

[References]
  Faden M et al. Identification of a Recognizable Progressive Skeletal Dysplasia Caused by RSPRY1 Mutations. Am J Hum Genet 97:608-15 (2015) doi:10.1016/j.ajhg.2015.08.007
